MNXR109271: 4-hydroxy-3-polyprenylbenzoate carboxy-lyase

Reaction: CO2 + 2-Polyprenylphenol = 4-Hydroxy-3-polyprenylbenzoate
Mass and charge balanced.
Compounds:
- CO2 (MNXM13; chebi:16526), CO2, charge 0, SMILES O=C=O
- 2-Polyprenylphenol (MNXM738037; keggC:C05807), C16H22O, charge 0, SMILES CC(C)=CCC/C(C)=C/CC1=C(O)C=CC=C1
- 4-Hydroxy-3-polyprenylbenzoate (MNXM5000; keggC:C05848), C17H22O3, charge 0, SMILES CC(C)=CCC/C(C)=C/CC1=C(O)C=CC(C(=O)O)=C1
EC numbers: 4.1.1.98 (4-hydroxy-3-polyprenylbenzoate decarboxylase)

The same reaction in each source database:
- KEGG R04985 (4-hydroxy-3-polyprenylbenzoate carboxy-lyase): 2-Polyprenylphenol + CO2 <=> 4-Hydroxy-3-polyprenylbenzoate
